Pathway figure: Endothelial cell release of VWF upon stimulation with DDAVP [,]
Paper: Administration of DDAVP did not improve the pharmacokinetics of FVIII concentrate in a clinically significant manner. Janneke I Loomans, et al. J Clin Transl Res. 2018 Jul 30;3(Suppl 2):351-357. PMC6412613, Figure 1
Text mining of the figure suggests these Homo sapiens genes: PRKACB, PRKAR1B, PRKAR2A, PRKAR2B, PRKACA, PRKAR1A, VWF, AVPR2, PRKACG

Caption: Endothelial cell release of VWF upon stimulation with DDAVP [,]. VWF is packaged into elongated secretory storage organelles designated Weibel-Palade bodies (WPBs) in endothelial cells. Upon DDAVP stimulation, WPBs release VWF indirectly by acting on vasopressin 2 receptors (V2R) that are expressed on lung endothelial cells []. Binding of DDAVP to V2R activates a protein kinase (PKA) dependent signaling pathway that induces release of WPBs via Gs [,,]. Gs is an alpha subunit of a receptor linked hetero-trimeric G protein that activates adenylate cyclase (AC) that catalyzes the formation of cAMP. In response to cyclic adenosine monophosphate (cAMP) raising agonist a subset of WPBs has been shown to cluster at the microtubule organizing centre (MTOC) which is located close to the nucleus. Subsequently, WPBs travel to the cell membrane and release VWF.
